Reaction catalysed:
- Cleavage of 4-Gln-|-His-5, 9-Ser-|-His-10 and 14-Ala-|-Leu-15 of insulin B chain and Pro-|-Phe of angiotensin I
Cofactors recorded on its proteins: Zn(2+) (1)

Swiss-Prot proteins (1 in 1 organisms):
- Bothrops jararaca (Jararaca) (Bothrops jajaraca): P20416

This is EC 3.4.24.50, bothrolysin.
Other names: Bothrops metalloendopeptidase J; J protease
Class: Hydrolases (EC 3.-.-.-) > Acting on peptide bonds (peptidases) (EC 3.4.-.-) > Metalloendopeptidases (EC 3.4.24.-)
Comments:
- Endopeptidase from the venom of the jararaca snake (Bothrops jararaca).
- Insensitive to phosphoramidon at 0.5 mM.
- Belongs to peptidase family M12B.
